MNXR133933: UMP/CMP kinase

Reaction: L-Fd4CDP + ADP = L-Fd4CMP + ATP
Not balanced or not checked.
EC numbers: 2.7.4.14 (UMP/CMP kinase)

The same reaction in each source database:
- SABIO-RK 9715: ATP + L-Fd4CMP = ADP + L-Fd4CDP
